Reaction: N-hexadecanoylethanolamine + Phosphatidic acid (homo sapiens) = 1-Hexadecenoylglycerophosphoethanolamine (C16:1 Pe, Delta 9) + H2O
Not balanced or not checked.
Compounds:
- N-hexadecanoylethanolamine (MNXM107548; chebi:71464), C18H37NO2, charge 0, SMILES CCCCCCCCCCCCCCCC(=O)NCCO
- Phosphatidic acid (homo sapiens) (MNXM1107824; biggM:pa_hs), C5H5O8P*2, charge -2, SMILES [*]C(=O)OCC(COP(=O)([O-])[O-])OC([*])=O
- 1-Hexadecenoylglycerophosphoethanolamine (C16:1 Pe, Delta 9) (MNXM744823; biggM:pe161_hs), C21H42NO7P, charge 0, SMILES CCCCCC/C=C/CCCCCCCC(=O)OCC(O)COP(=O)(O)OCCN
- H2O (WATER; mnx:WATER), H2O, charge 0, SMILES [H]O[H]

The same reaction in each source database:
- BiGG: Phosphatidic acid (homo sapiens) + Hexadecenoyl Ethanolamide, C16:1-Ethanolamide (Delta 9) = H2O H2O + 1-Hexadecenoylglycerophosphoethanolamine (C16:1 Pe, Delta 9)

Names: Formation of C16:1-Ethanolamide

Source identifiers: BiGG HEXDECEETH
MetaNetX MNXR158154
